Curated chemical-gene interactions, Comparative Toxicogenomics Database
Organism: Sparus aurata

The compound results in increased expression of mRNA:
- IL1B, PTGS2, TLR5 (PMID 17087994)

Compound: Acetylmuramyl-Alanyl-Isoglutamine (MeSH D000119)
